Reaction: NADP+ + Aldose reductase <-> Enzyme-NADP+ complex (SABIO-RK)

Homo sapiens: aldehyde reductase (EC 1.1.1.21), AKR1B1 (P15121). Source: The structure of Apo R268A human aldose reductase: hinges and latches that control the kinetic mechanism (PMID 15769597).
  - NADP+ + Aldose reductase => Enzyme-NADP+ complex; Kd(NADP+) 2.15e-05 M